RGS14 at the interface of hippocampal signaling and synaptic plasticity
RGS14 at the interface of hippocampal signaling and synaptic plasticity. Christopher P. Vellano, et al. Trends Pharmacol Sci. ;32(11):666-674. PMC3200485, F2

(A) Diagram of hippocampal circuitry. Red arrows indicate the classical dentate gyrus (DG)-CA3-CA1 trisynaptic circuit. Input from the entorhinal cortex (EC) synapse on granule neurons in the DG. Mossy fiber projections from DG synapse on CA3 pyramidal neurons. Schaffer Collateral (SC) projections from CA3 (red pathway) synapse on CA1 neurons to complete the trisynaptic circuit. The blue arrow indicates CA3 Schaffer collaterals distinct from the trisynaptic circuit that synapse on CA2 pyramidal neurons. Green arrows indicate separate circuits in which distinct EC inputs (LII and LIII) synapse on CA2 dendrites. These CA2 neurons subsequently project to CA1. (B) Differential synaptic plasticity on CA2 pyramidal neurons is elicited by distinct synaptic inputs. Layers of the hippocampus are shown at left; Stratum Oriens (so), Pyramidal Cell Layer (pcl), Stratum Radiatum (sr), and Stratum-lacunosum moleculare (sl-m). CA3 Schaffer collateral (blue) synapse on proximal apical dendrites of CA2 neurons within the Stratum Radiatum. High frequency stimulation of Schaffer collaterals generates no LTP in CA2 proximal dendrites. Projections from layer II and III of the EC (green) synapse on distal apical dendrites within the sl-m layer. Stimulation of EC inputs generates LTP in CA2 distal dendrites. (C) Cartoon model of a dendritic spine from CA2 neurons that express RGS14, and potential roles for RGS14 in the negative regulation of CA2 synaptic plasticity. Shown are distinct properties and signaling proteins that are uniquely or highly expressed in CA2 neurons (blue), additional signaling proteins that are involved in synaptic plasticity (gray), and proposed roles for RGS14 (red).

Text mining of the figure suggests these Homo sapiens genes: CA1, CA3, EGF, HRAS, RGS14, RIC8A, PSD
